Reaction: ubiquinone-6 [side 1] + H(+) [side 2] + formate [side 2] = CO2 [side 2] + ubiquinol-6 [side 1]
Mass and charge balanced. Transport between compartments.

The same reaction in each source database:
- BiGG: CO2 CO2 [cytosol] + Ubiquinol 6 C39H60O4 [mitochondrion] = Formate [cytosol] + H+ [cytosol] + Ubiquinone 6 C39H58O4 [mitochondrion]
- ModelSEED: Formate [inside] + H+ [inside] + Ubiquinone-6 [outside] = CO2 [inside] + Ubiquinol-6 [outside]

Names: Formate dehydrogenase cytosolicmitochondrial; formate  dehydrogenase, cytosolic/mitochondrial; FDNG; formate dehydrogenase; formate dehydrogenase (cytochrome)
EC numbers: 1.2.2.1 (formate dehydrogenase (cytochrome))
Source identifiers: BiGG FDNG, ModelSEED rxn09525
MetaNetX MNXR153542
